Reaction: S-adenosyl-L-homocysteine + rRNA containing N6-methyladenine = S-adenosyl-L-methionine + tRNA adenine
Not balanced or not checked.
Compounds:
- S-adenosyl-L-homocysteine (MNXM1102167; chebi:57856), C14H20N6O5S, charge 0, SMILES NC1=NC=NC2=C1N=CN2[C@@H]1O[C@H](CSCC[C@H]([NH3+])C(=O)[O-])[C@@H](O)[C@H]1O
- rRNA containing N6-methyladenine (MNXM5920; keggC:C04154), C21H32N5O19P3*2, charge 0, SMILES [*][C@@H]1O[C@H](COP(=O)(O)O[C@H]2[C@@H](O)[C@H](N3C=NC4=C(NC)N=CN=C43)O[C@@H]2COP(=O)(O)O[C@H]2[C@@H](O)[C@H]([*])O[C@@H]2COP(=O)(O)O)[C@@H](O)[C@H]1O
- S-adenosyl-L-methionine (MNXM1363767; chebi:59789), C15H23N6O5S, charge 1, SMILES C[S+](CC[C@H]([NH3+])C(=O)[O-])C[C@H]1O[C@@H](N2C=NC3=C2N=CN=C3N)[C@H](O)[C@@H]1O
- tRNA adenine (MNXM740274; seedM:cpd17469)

The same reaction in each source database:
- ModelSEED: S-Adenosyl-L-methionine + tRNA adenine = S-Adenosyl-homocysteine + H+ + rRNA containing N6-methyladenine

Names: S-adenosyl-L-methionine:rRNA (adenine-N6-)-methyltransferase

Source identifiers: ModelSEED rxn39797
MetaNetX MNXR183176
